3-Phosphoglycerol-glutathione
KEGG compound C03928

Properties:
* Formula: C13H24N3O11PS
* Exact mass: 461.0869
* Mol weight: 461.38

Cross-references:
* PubChem: 6656
* NIKKAJI: J2.744.769D
